TDP1 (SGD:S000000427)
Organism: Saccharomyces cerevisiae S288C
Type: Gene Ontology causal activity model

Annotated activities:
- TDP1 has 3'-tyrosyl-DNA phosphodiesterase activity [direct assay: PMID 10521354]
- TDP1 has 5'-tyrosyl-DNA phosphodiesterase activity [direct assay: PMID 16751265]
- TDP1 acts in DNA repair [mutant phenotype: PMID 16751265]
Other statements:
- TDP1 (located in mitochondrion) [direct assay: PMID 29523818]
- TDP1 (located in nucleus) [direct assay: PMID 12206772]